Candidate Homo sapiens genes, from OCR of the figure and alias matching: XRCC4, LIG4, DNA2, EXO1, BLM, RAD51, MRE11, RAD50, ATR

Caption: Mechanistic insights into how neuronal senescence is achieved from DNA damage responses. A) The competition and preferences of DSB repair pathways under healthy and diseased conditions. In healthy brains, c-NHEJ is the predominant pathway of DSB repair. Other pathways are suppressed by the c-NHEJ core machinery proteins. B) HR-mediated DSB repair in post-mitotic neurons results in long ssDNA resection and the failure in subsequent engagement into homologous sequence invasion caused by cell cycle constraints. This results in the persistence of single-stranded repair intermediates and chronic activation of ATR, where the latter is a strong driver of cell cycle checkpoint and senescence.
Paper: DNA Damage Response-Associated Cell Cycle Re-Entry and Neuronal Senescence in Brain Aging and Alzheimer’s Disease. Genper Chi-Ngai Wong, et al. J Alzheimers Dis. 2023;94(Suppl 1):S429-S451. PMC10473156, F3
Pathway figure: DNA Damage Response-Associated Cell Cycle Re-Entry and Neuronal Senescence in Brain Aging and Alzheimer’s Disease
